# G protein-coupled receptor 152
KEGG ortholog K08436
Symbol: GPR152

Functional classification
* KEGG Orthology (KO) > Brite Hierarchies > Protein families: signaling and cellular processes > G protein-coupled receptors
* G protein-coupled receptors > Rhodopsin family > Others > Orphan GPCRs / unclassified GPCRs

Genes in model organisms
* Homo sapiens (human): GPR152
* Mus musculus (house mouse): Gpr152
* Rattus norvegicus (rat): Gpr152

References
* Gloriam DE et al. Nine new human Rhodopsin family G-protein coupled receptors: identification, sequence characterisation and evolutionary relationship. Biochim Biophys Acta 1722:235-46 (2005) doi:10.1016/j.bbagen.2004.12.001
